MNXR179228: Fatty acid oxidation (Dodecanoate, Lauric Acid, C12:0)

Reaction: 5 NADH + 6 acetyl-CoA + 5 FADH2 + diphosphate + 15 H(+) + AMP = 5 FAD + ATP + dodecanoate + 6 CoA + 5 NAD(+) + 5 H2O
Mass and charge balanced.
Compounds:
- NADH (MNXM10; chebi:57945), C21H27N7O14P2, charge -2, SMILES NC(=O)C1=CN([C@@H]2O[C@H](COP(=O)([O-])OP(=O)([O-])OC[C@H]3O[C@@H](N4C=NC5=C4N=CN=C5N)[C@H](O)[C@@H]3O)[C@@H](O)[C@H]2O)C=CC1
- acetyl-CoA (MNXM1104266; chebi:57288), C23H34N7O17P3S, charge -4, SMILES CC(=O)SCCNC(=O)CCNC(=O)[C@H](O)C(C)(C)COP(=O)([O-])OP(=O)([O-])OC[C@H]1O[C@@H](N2C=NC3=C2N=CN=C3N)[C@H](O)[C@@H]1OP(=O)([O-])[O-]
- FADH2 (MNXM1105762; chebi:58307), C27H33N9O15P2, charge -2, SMILES CC1=CC2=C(C=C1C)N(C[C@H](O)[C@H](O)[C@H](O)COP(=O)([O-])OP(=O)([O-])OC[C@H]1O[C@@H](N3C=NC4=C3N=CN=C4N)[C@H](O)[C@@H]1O)C1=C(N2)C(=O)NC(=O)N1
- diphosphate (MNXM11; chebi:33019), HO7P2, charge -3, SMILES [H]OP(=O)([O-])OP(=O)([O-])[O-]
- H(+) (MNXM1; mnx:PROTON), H, charge 1, SMILES [H+]
- AMP (MNXM728294; chebi:456215), C10H12N5O7P, charge -2, SMILES NC1=NC=NC2=C1N=CN2[C@@H]1O[C@H](COP(=O)([O-])[O-])[C@@H](O)[C@H]1O
- FAD (MNXM1364149; chebi:57692), C27H33N9O15P2, charge 0, SMILES CC1=CC2=C(C=C1C)N(C[C@H](O)[C@H](O)[C@H](O)COP(=O)(O)OP(=O)(O)OC[C@H]1O[C@@H](N3C=NC4=C3N=CN=C4N)[C@H](O)[C@@H]1O)C1=NC(=O)NC(=O)C1=N2
- ATP (MNXM3; chebi:30616), C10H12N5O13P3, charge -4, SMILES NC1=NC=NC2=C1N=CN2[C@@H]1O[C@H](COP(=O)([O-])OP(=O)([O-])OP(=O)([O-])[O-])[C@@H](O)[C@H]1O
- dodecanoate (MNXM402; chebi:18262), C12H23O2, charge -1, SMILES CCCCCCCCCCCC(=O)[O-]
- CoA (MNXM727276; chebi:57287), C21H32N7O16P3S, charge -4, SMILES CC(C)(COP(=O)([O-])OP(=O)([O-])OC[C@H]1O[C@@H](N2C=NC3=C2N=CN=C3N)[C@H](O)[C@@H]1OP(=O)([O-])[O-])[C@@H](O)C(=O)NCCC(=O)NCCS
- NAD(+) (MNXM8; chebi:57540), C21H26N7O14P2, charge -1, SMILES NC(=O)C1=CC=C[N+]([C@@H]2O[C@H](COP(=O)([O-])OP(=O)([O-])OC[C@H]3O[C@@H](N4C=NC5=C4N=CN=C5N)[C@H](O)[C@@H]3O)[C@@H](O)[C@H]2O)=C1
- H2O (WATER; mnx:WATER), H2O, charge 0, SMILES [H]O[H]

The same reaction in each source database:
- ModelSEED rxn30478 (Fatty acid oxidation (Dodecanoate, Lauric Acid, C12:0); FAO8): 5 H2O + ATP + 5 NAD + 6 CoA + 5 FAD + ddca = 5 NADH + PPi + AMP + 6 Acetyl-CoA + 6 H+ + 5 FADH2
